# SNO2-SNZ1 pyridoxal 5'-phosphate synthase complex
Organism: Saccharomyces cerevisiae S288C
Complex Portal accession: CPX-1371
Also called: SNO2-SNZ1 glutaminase complex

Catalyzes the hydrolysis of glutamine to glutamate and ammonia, thus supplying ammonia as a source of the ring nitrogen of pyridoxine as part of the biosynthesis of pyridoxal 5'-phosphate. SNZ1 may act as a synthetase that mediates the coupling of ammonia with an unknown acceptor substrate, possibly via a tunnel in the synthetase subunit.

Gene Ontology: pyridoxal phosphate biosynthetic process (GO:0042823); pyridoxal 5'-phosphate synthase (glutamine hydrolysing) activity (GO:0036381); glutamine catabolic process (GO:0006543); glutaminase complex (GO:1903600)

Components:
SNO2 (Probable pyridoxal 5'-phosphate synthase subunit SNO2, UniProt P53823)
SNZ1 (Pyridoxal 5'-phosphate synthase subunit SNZ1, UniProt Q03148)

EC: 3.5.1.2
Evidence: biological system reconstruction evidence based on paralogy evidence used in manual assertion (ECO:0005546)